HMOX1 (heme oxygenase 1) (part 1 of 2)
Homo sapiens, CollecTRI2

Regulator class: candidate transcription cofactor
Content: signed links from curated resources and from text mining of abstracts (ExTRI2); counts in brackets are statements of an increase or a decrease

Activated targets (221):
- ABCA1: ExTRI2 (8 up, 2 down); PMID 23739547, 29436680, 20615914, 25405950, 32579243, 24302760
- ABCA4: ExTRI2; PMID 31895879
- ABCB1: ExTRI2; PMID 35203060
- ABCB11: ExTRI2 (2 up, 1 down); PMID 23096566, 30538149
- ABCC2: ExTRI2 (2 up, 1 down); PMID 23096566, 30538149
- ABCG1 (ATP binding cassette subfamily G member 1): ExTRI2 (2 up, 0 down); PMID 24302760, 33344146
- ACAN: ExTRI2 (3 up, 0 down); PMID 24038461, 19428335, 25818409
- ACE2: ExTRI2 (3 up, 0 down); PMID 36757984, 35368365
- ACOD1: ExTRI2 (4 up, 0 down); PMID 25640654
- ACSL1: ExTRI2; PMID 32035059
- ADGRE1: ExTRI2; PMID 19002167
- ADIPOQ: ExTRI2 (28 up, 0 down); PMID 21041703, 26026874, 19356108, 26143632, 17906103, 23438433, 20836698, 22753217 and 9 more
- AKT1: ExTRI2 (14 up, 5 down); PMID 32568195, 29849924, 25014792, 27220977, 20836698, 26845693, 17896171, 17920074 and 9 more
- ALAS1: ExTRI2 (2 up, 0 down); PMID 11084378, 16181105
- ANXA2: ExTRI2; PMID 32197509
- ANXA5: ExTRI2 (2 up, 0 down); PMID 33354277, 34942361
- APOA1: ExTRI2; PMID 22518297
- APP: ExTRI2; PMID 18597895
- AQP1: ExTRI2 (5 up, 0 down); PMID 23739569, 27638854
- ARG2: ExTRI2 (2 up, 0 down); PMID 36054818, 22518297
- ATF3: ExTRI2; PMID 25359217
- ATL1: ExTRI2; PMID 36211962
- BAD: SIGNOR (2 up, 0 down); PMID 26722274
- BAG1: ExTRI2 (6 up, 0 down); PMID 23521418, 12134106, 16386310, 11796826, 16210589, 12133272
- BCL2: ExTRI2, SIGNOR (17 up, 5 down); PMID 26722274, 34012878, 20029397, 12134106, 31443330, 19129475, 23999088, 19665148 and 15 more
- BCL2L1: ExTRI2 (6 up, 2 down); PMID 16154535, 20029397, 19129475, 22843690, 17883332, 17508911, 19534599, 17439357
- BDNF: ExTRI2 (11 up, 1 down); PMID 18799798, 19925812, 18937073, 24997248, 27189035, 32062019
- BIRC3: ExTRI2 (2 up, 0 down); PMID 18508827, 11880364
- BMP2: ExTRI2 (2 up, 0 down); PMID 19924377, 22518296
- CALCA: ExTRI2; PMID 11738242
- CAT: ExTRI2 (8 up, 2 down); PMID 28088909, 11786534, 35609009, 23872112, 15821039, 34484559, 24255720, 37458777 and 2 more
- CBR1: ExTRI2 (3 up, 0 down); PMID 31624724, 31950025
- CBS: ExTRI2 (3 up, 1 down); PMID 26798657, 16633905, 27365395, 37695421
- CCL20: ExTRI2; PMID 17924972
- CCL3L3: ExTRI2; PMID 23665328
- CCL5: ExTRI2 (2 up, 0 down); PMID 19398754, 26430779
- CCNA1: ExTRI2; PMID 27388959
- CD14: ExTRI2 (2 up, 0 down); PMID 24651442
- CD163: ExTRI2; PMID 27162559
- CD274: ExTRI2 (3 up, 0 down); PMID 25645920, 37371900, 36054818
- CD38: ExTRI2; PMID 29510721
- CD44: ExTRI2; PMID 30653942
- CD46: ExTRI2; PMID 31193778
- CD55: ExTRI2 (15 up, 0 down); PMID 27662796, 19036700, 38137516, 31193778, 36670923, 30871975
- CDH1: ExTRI2 (6 up, 1 down); PMID 29425821, 25835394, 26418896, 23150184, 24961479
- CDH2: ExTRI2; PMID 31810001
- CDH5: ExTRI2; PMID 34918393
- CDK2: ExTRI2; PMID 27388959
- CDK5: ExTRI2; PMID 25114080
- CDKN1A (cyclin dependent kinase inhibitor 1A): ExTRI2 (18 up, 4 down); PMID 12933701, 30321531, 15337692, 20053955, 20199188, 24568186, 17603281, 14707007 and 12 more
- CLDN4: ExTRI2; PMID 29425821
- CLEC7A: ExTRI2 (4 up, 0 down); PMID 29247123
- CLU: ExTRI2; PMID 11803476
- CS: ExTRI2; PMID 22312014
- CSF1R: ExTRI2; PMID 24651442
- CTH: ExTRI2; PMID 36047068
- CTLA4: ExTRI2 (2 up, 0 down); PMID 24581729, 16473885
- CTNNB1: ExTRI2 (3 up, 1 down); PMID 29425821, 28583303, 22753217, 29377252
- CXCL12: ExTRI2 (5 up, 0 down); PMID 21048024, 18534615, 24206054, 19426286
- CXCR4: ExTRI2; PMID 24206054
- CYCS: ExTRI2; PMID 24255720
- CYP11A1: ExTRI2; PMID 19125849
- CYP1A2 (cytochrome P450 family 1 subfamily A member 2): ExTRI2; PMID 22159698
- CYP2A13: ExTRI2; PMID 22859313
- CYP3A4: ExTRI2 (2 up, 0 down); PMID 22159698
- DHCR24 (24-dehydrocholesterol reductase): ExTRI2 (2 up, 0 down); PMID 26622218, 23123430
- DLX5: ExTRI2; PMID 35639082
- DMP1: ExTRI2; PMID 20647090
- DNMT1: ExTRI2 (2 up, 0 down); PMID 25585641, 26782424
- DPYSL2: ExTRI2; PMID 22297164
- DSPP: ExTRI2 (3 up, 0 down); PMID 20647090, 18634931
- DUSP1: ExTRI2 (2 up, 0 down); PMID 19356721
- DUSP10: ExTRI2 (2 up, 0 down); PMID 29165873
- EGF: ExTRI2; PMID 28768046
- EPAS1 (endothelial PAS domain protein 1): ExTRI2; PMID 37086098
- EPO (erythropoietin): ExTRI2; PMID 14526431, 27324961, 27194993
- ESR1: ExTRI2; PMID 32497626
- ESRRA: ExTRI2; PMID 30153269
- EZH2: ExTRI2; PMID 31711520
- FCGR2B: ExTRI2 (2 up, 0 down); PMID 29508016
- FGF2: ExTRI2 (2 up, 0 down); PMID 18640847, 20925964
- FGF21 (fibroblast growth factor 21): ExTRI2 (3 up, 0 down); PMID 26741352, 23839791, 34530349
- FNDC5: ExTRI2 (2 up, 0 down); PMID 35488673
- FOXP3: ExTRI2 (6 up, 0 down); PMID 17991714, 25612606, 16473885, 24097973, 27168057, 25112868
- G6PD: ExTRI2; PMID 25107906
- GABPA: ExTRI2; PMID 22312014
- GAS6 (growth arrest specific 6): ExTRI2; PMID 32298237
- GCG (glucagon): ExTRI2 (2 up, 0 down); PMID 32497626
- GCLC: ExTRI2 (7 up, 1 down); PMID 17681938, 37023956, 16485034, 34484559, 22793650, 28456938
- GCLM: ExTRI2; PMID 16485034
- GDNF: ExTRI2 (4 up, 0 down); PMID 18799798, 19925812
- GFAP: ExTRI2; PMID 25690543
- GGTLC5P (gamma-glutamyltransferase light chain 5 pseudogene): ExTRI2; PMID 31082341
- GOLGA1: ExTRI2 (2 up, 0 down); PMID 33493554
- GOLGA2: ExTRI2 (2 up, 0 down); PMID 33493554
- GPX1: ExTRI2; PMID 37047782
- GPX4: ExTRI2 (5 up, 3 down); PMID 33453607, 35598290, 36008747, 38178661, 33951302, 37891461, 36211962
- GSR: ExTRI2 (2 up, 0 down); PMID 35609009, 37458777
- GSTA4 (glutathione S-transferase alpha 4): ExTRI2; PMID 16485034
- GSX1: ExTRI2; PMID 34484559
- GZMB (granzyme B): ExTRI2 (2 up, 1 down); PMID 37031459, 29510721, 9920842
- HAMP: ExTRI2 (3 up, 1 down); PMID 18774956, 29062571, 37838477, 31295319
- HAX1: ExTRI2 (2 up, 0 down); PMID 18842672
- HDAC2: ExTRI2 (2 up, 0 down); PMID 30213210
- HES1: ExTRI2; PMID 25014792
- HGF (hepatocyte growth factor): ExTRI2 (3 up, 0 down); PMID 29849924, 21048024
- HIF1A: ExTRI2 (11 up, 9 down); PMID 22613607, 20303947, 31478766, 24785458, 34520103, 21833623, 37382594, 32784053 and 8 more
- HMGB3: ExTRI2; PMID 32587254
- HMOX2: ExTRI2 (3 up, 2 down); PMID 37480265, 25820397, 17064313, 11950143, 18621849, 10607912, 14514669
- HPGDS: ExTRI2; PMID 37458777
- HSPA1A: ExTRI2; PMID 18490853
- HSPA1B: ExTRI2 (2 up, 0 down); PMID 31080351, 19333137
- HSPA4: ExTRI2; PMID 33860917
- IDO1 (indoleamine 2,3-dioxygenase 1): ExTRI2 (4 up, 0 down); PMID 20430013, 24088531, 36054818, 15249210
- IFNB1: ExTRI2 (2 up, 1 down); PMID 21571064, 19398754, 19366789
- IGF1 (insulin like growth factor 1): ExTRI2 (2 up, 1 down); PMID 29169990, 25732721, 18200630
- IL10: ExTRI2 (36 up, 5 down); PMID 21444764, 19781175, 16888021, 29974998, 25580731, 24581729, 17991714, 33191652 and 27 more
- IL1RN: ExTRI2 (2 up, 0 down); PMID 21454555
- ILK: ExTRI2; PMID 37599292
- IMMT: ExTRI2; PMID 26725491
- INS: ExTRI2 (3 up, 0 down); PMID 17042977, 24120058, 35460631
- IRF1: ExTRI2; PMID 29510721
- ISG15: ExTRI2; PMID 29510721
- KCNMA1: ExTRI2; PMID 38041787
- KDR: ExTRI2 (4 up, 0 down); PMID 22426130, 24206054
- KIT: ExTRI2 (4 up, 0 down); PMID 18926825, 20378827
- KRT14: ExTRI2; PMID 19495412
- LGALS4: ExTRI2; PMID 16943204
- MAPK1: ExTRI2 (2 up, 1 down); PMID 32397768, 28713890, 30068325
- MAPK7: ExTRI2; PMID 16943204
- MBNL2: ExTRI2; PMID 9906521
- MDM2: ExTRI2; PMID 28842295
- MFHAS1: ExTRI2; PMID 29168081
- MFN1: ExTRI2 (3 up, 0 down); PMID 27830717, 27110594, 34951550, 30112072
- MFN2: ExTRI2 (4 up, 0 down); PMID 27110594, 34951550, 26725491, 30112072
- MITF: ExTRI2; PMID 28583303
- MLIP: ExTRI2; PMID 16697692
- MOXD1: ExTRI2; PMID 25241054
- MRC1: ExTRI2 (2 up, 0 down); PMID 33809707, 34737242
- MX1: ExTRI2 (2 up, 0 down); PMID 32640729, 29510721
- MYD88: ExTRI2 (2 up, 0 down); PMID 35702793
- MYH3: ExTRI2; PMID 36918494
- MYL12B: ExTRI2; PMID 26725491
- MYL2: ExTRI2; PMID 26725491
- NFE2L2: ExTRI2 (32 up, 2 down); PMID 34012878, 35496911, 30977589, 28694915, 22476936, 18845810, 37707747, 30326282 and 33 more
- NGF: ExTRI2 (2 up, 0 down); PMID 25224036
- NGFR: ExTRI2; PMID 25820186
- NOS1 (nitric oxide synthase 1): ExTRI2 (2 up, 0 down); PMID 18926825, 14766214, 27087120
- NOS3: ExTRI2 (8 up, 7 down); PMID 19924377, 30048241, 15499042, 16309587, 20836698, 19797052, 17896171, 15821039 and 3 more
- NPAS2: ExTRI2; PMID 28747460
- NPHS1: ExTRI2; PMID 27442135, 21925121
- NPPA (natriuretic peptide A): ExTRI2 (4 up, 0 down); PMID 20872048, 26725491, 20392817, 35203062
- NPPB: ExTRI2; PMID 20872048
- NQO1: ExTRI2 (13 up, 0 down); PMID 22346778, 16485034, 37023956, 37311598, 25107906, 35708282, 29258000, 26122134 and 8 more
- NR0B2: ExTRI2; PMID 29056901
- NR3C2: ExTRI2; PMID 31261892
- NRF1: ExTRI2 (2 up, 0 down); PMID 18845810, 27110594, 22312014
- NTF3: ExTRI2 (2 up, 0 down); PMID 19925812
- OCLN: ExTRI2 (6 up, 0 down); PMID 30851935, 26690241, 28805232, 25129208, 23943397, 23494637
- OPA1 (OPA1 mitochondrial dynamin like GTPase): ExTRI2 (2 up, 0 down); PMID 34951550, 30112072
- OPRD1: ExTRI2; PMID 33422660, 25204546
- OPRM1: ExTRI2 (2 up, 0 down); PMID 33422660, 26730587
- PER2: ExTRI2; PMID 28747460, 38104143
- PGF: ExTRI2 (4 up, 0 down); PMID 34290391, 24206054, 34470469
- PINK1: ExTRI2 (2 up, 0 down); PMID 37123216, 33591165
- POU5F1: ExTRI2; PMID 22034921
- PPARA: ExTRI2; PMID 23839791
- PPARG: ExTRI2 (13 up, 2 down); PMID 22529699, 21041703, 18845641, 21660147, 35047060, 28102348, 19853072, 22518296 and 8 more
- PPARGC1A: ExTRI2 (5 up, 2 down); PMID 32104537, 28763300, 23839791, 22312014
- PRDM16: ExTRI2; PMID 28763300
- PRKAA1: ExTRI2; PMID 29089150
- PRKAA2: ExTRI2 (2 up, 0 down); PMID 37707747, 20836698, 20392817
- PRKDC: ExTRI2; PMID 30713659
- PROCR: ExTRI2; PMID 23807243
- PROM1 (prominin 1): ExTRI2; PMID 30653942
- PTGES: ExTRI2 (2 up, 0 down); PMID 21954917, 19428335, 35714824
- PTGR1: ExTRI2; PMID 27148819
- PTGS1: ExTRI2; PMID 21947473
- PTK2: ExTRI2; PMID 25835394
- RBFOX3: ExTRI2; PMID 37257587
- RPS6KA1 (ribosomal protein S6 kinase A1): ExTRI2; PMID 17508911
- RUNX2: ExTRI2 (3 up, 1 down); PMID 28435036, 20020468, 26346162, 35639082
- SCARB1: ExTRI2 (3 up, 0 down); PMID 29436680
- SCNN1B: ExTRI2 (3 up, 0 down); PMID 24553299
- SHOX2: ExTRI2 (2 up, 0 down); PMID 36199421
- SIRT1: ExTRI2 (13 up, 0 down); PMID 32104537, 31261892, 33439102, 26098879, 29136322, 25820186, 32084514, 28842295
- SIRT3: ExTRI2 (3 up, 0 down); PMID 30415272, 28763300
- SLC17A5: ExTRI2 (2 up, 0 down); PMID 28926834, 31082341
- SLC17A7: ExTRI2; PMID 25820186
- SLC25A28: ExTRI2; PMID 22579918
- SLC46A1: ExTRI2; PMID 17156779
- SLC7A11: ExTRI2 (3 up, 0 down); PMID 35955444
- SLCO2A1: ExTRI2 (3 up, 0 down); PMID 15451438
- SMARCA4: ExTRI2; PMID 28749008
- SNAI1: ExTRI2; PMID 29089150
- SNAI2: ExTRI2; PMID 31810001
- SNCA: ExTRI2 (3 up, 5 down); PMID 19457084, 31180611, 22875919, 29675576
- SNORA73A: ExTRI2; PMID 27388959
- SOD1: ExTRI2 (10 up, 0 down); PMID 37422643, 22461696, 34828827, 26992777, 34992414, 35605918, 36139869, 32430010 and 3 more
- SOD2: ExTRI2 (13 up, 0 down); PMID 26458773, 15993853, 10942521, 14660625, 26845693, 37047782, 24255720, 15642322
- SOD3: ExTRI2 (4 up, 0 down); PMID 34948245, 15821039
- SOX9: ExTRI2; PMID 25818409
- SPOP: ExTRI2; PMID 37382594
- STAT3: ExTRI2 (3 up, 2 down); PMID 28580587, 26893174, 25072782, 30658101, 25014792, 24095726, 29765448, 9906521
- SYT1: ExTRI2; PMID 28805232
- TFAM: ExTRI2; PMID 27110594
- TFRC: ExTRI2; PMID 22989377
- TICAM1: ExTRI2; PMID 35702793
- TJP1: ExTRI2 (5 up, 1 down); PMID 30851935, 28805232, 26690241, 23943397, 25129208, 32587254, 28011395, 23494637
- TLR1: ExTRI2; PMID 28052108
- TLR9: ExTRI2 (5 up, 0 down); PMID 28052108, 25869523
- TNFAIP3: ExTRI2 (3 up, 0 down); PMID 25640654
- TNFRSF11B: ExTRI2 (2 up, 1 down); PMID 20337895, 19924377, 31861963, 17559630
- TOMM20: ExTRI2; PMID 35269514
- TYMP (thymidine phosphorylase): ExTRI2; PMID 24819505
- VASP: ExTRI2; PMID 17339405
- VEGFA (vascular endothelial growth factor A): ExTRI2 (107 up, 8 down); PMID 15596152, 28122306, 22488045, 23591596, 20083128, 21115498, 12230869, 12006174 and 61 more
- VIM: ExTRI2 (4 up, 0 down); PMID 27388959, 31810001, 28808929, 32457903
- WNT10B: ExTRI2 (2 up, 1 down); PMID 22753217, 31121826
- YY1: ExTRI2; PMID 21030713
- ZEB1: ExTRI2; PMID 28808929

Repressed targets (246):
- ACTA1 (actin alpha 1, skeletal muscle): ExTRI2 (1 up, 2 down); PMID 33579280, 23150184, 26113123
- ACTA2: ExTRI2; PMID 20096777
- ADORA2A: ExTRI2 (2 up, 1 down); PMID 17442976, 19129475
- AGT: ExTRI2; PMID 36427673
- AGTR1 (angiotensin II receptor type 1): ExTRI2; PMID 36427673
- AKT2: ExTRI2 (1 up, 1 down); PMID 28102348
- ANGPT1: ExTRI2; PMID 23617628
- ANXA3: ExTRI2; PMID 27658547
- AQP4 (aquaporin 4): ExTRI2; PMID 23670786
- AR: ExTRI2 (0 up, 2 down); PMID 23226098
- ATF4: ExTRI2; PMID 26925775
- ATG5: ExTRI2; PMID 37761021
- BACH1: ExTRI2 (2 up, 6 down); PMID 21821145, 32311410, 23562577, 16530877, 26045540, 28704479, 30977589, 25019514
- BAX: ExTRI2 (1 up, 7 down); PMID 31443330, 18640847, 20965838, 30323140, 35308175, 23328493, 20979658, 17667987 and 4 more
- BBC3: ExTRI2; PMID 24012673
- BECN1: ExTRI2 (1 up, 5 down); PMID 31067610, 25882498, 23788171, 18769149, 22843690, 30216645
- BGLAP (bone gamma-carboxyglutamate protein): ExTRI2 (2 up, 2 down); PMID 21954917, 20020468, 26346162, 35639082
- BRD4: ExTRI2; PMID 37699016
- BRIP1: ExTRI2; PMID 33445471
- CA9: ExTRI2; PMID 34520103
- CACNA1H: ExTRI2; PMID 23671274
- CALM3 (calmodulin 3): ExTRI2; PMID 27122714
- CALR: ExTRI2; PMID 32309436
- CAPN2 (calpain 2): ExTRI2 (0 up, 3 down); PMID 27852058, 24365205
- CASP1: ExTRI2 (0 up, 3 down); PMID 36436727, 33713981, 37092860
- CASP12: ExTRI2 (0 up, 2 down); PMID 32309436, 32802873
- CASP3: ExTRI2 (5 up, 20 down); PMID 26672618, 31443330, 33093265, 24120058, 15611319, 24646702, 36008747, 27220977 and 22 more
- CASP8: ExTRI2; PMID 26992777
- CASP9: ExTRI2 (0 up, 2 down); PMID 17667987, 20979658
- CAV1: ExTRI2 (1 up, 1 down); PMID 23606537, 22155307, 28011395
- CCL17: ExTRI2 (3 up, 6 down); PMID 17317108, 21116791, 21843792, 20512474
- CCL2: ExTRI2 (7 up, 32 down); PMID 22964851, 25780042, 20580034, 16474202, 16014038, 16309586, 16968890, 29056901 and 17 more
- CCL22: ExTRI2 (1 up, 4 down); PMID 20512474, 21116791
- CCL27: ExTRI2 (2 up, 3 down); PMID 20512474, 20883179
- CCL3 (C-C motif chemokine ligand 3): ExTRI2; PMID 30368867
- CCN2: ExTRI2 (3 up, 2 down); PMID 33343802, 36008747, 22087023
- CCN3: ExTRI2; PMID 34499923
- CCND1: ExTRI2 (1 up, 1 down); PMID 26227317, 30149527
- CCR2: ExTRI2 (2 up, 3 down); PMID 22964851, 26516175, 27468759, 36497150, 13678532
- CCR7: ExTRI2; PMID 33049506
- CD200R1: ExTRI2; PMID 26879758
- CD34: ExTRI2; PMID 25959017
- CD40: ExTRI2; PMID 26879758
- CD40LG: ExTRI2; PMID 17976119
- CD48: ExTRI2 (0 up, 3 down); PMID 36058936
- CD80: ExTRI2 (0 up, 3 down); PMID 21946119, 33049506, 26879758
- CD86: ExTRI2 (0 up, 2 down); PMID 36436727, 34737242
